Cav-1 is an oxidative stress-related protein
Caveolin-1: An Oxidative Stress-Related Target for Cancer Prevention. Shengqi Wang, et al. Oxid Med Cell Longev. 2017;2017:7454031. PMC5436035, F4

Cav-1 is an oxidative stress-related protein. On one hand, reactive species could decrease Cav-1 expression and induce its degradation through the proteasome pathway. On the other hand, reactive species could induce the phosphorylation but inhibit the palmitoylation of Cav-1. In addition, reactive species could induce Cav-1 internalization and inhibit the trafficking of newly synthesized Cav-1 to membrane raft domains.

Possible Homo sapiens genes, matched automatically to the figure's text: PAM, LRIT1, SHCBP1, PAGR1, SERPINE1, SERPINB2, PSMA1, PSMA2, PSMA3, PSMA4, PSMA5, PSMA6, PSMA7, PSMA8, PSMB1, PSMB10, PSMB2, PSMB3, PSMB4, PSMB5, PSMB6, PSMB7, PSMB8, PSMB9, PSMC1, PSMC2, PSMC3, PSMC4, PSMC5, PSMC6, PSMD1, PSMD10, PSMD11, PSMD12, PSMD13, PSMD14, PSMD2, PSMD3, PSMD4, PSMD5, PSMD6, PSMD7, PSMD8, PSMD9, PSME1, PSME2, PSME3, PSMF1, SEM1, USP5
